Regulated entity: Neuroendocrine cell differentiation
Type: phenotype
Organism: Homo sapiens
Identifier: SIGNOR-PH232

Curated causal relations that act on it:
1. ZBTB46 (Zinc finger and BTB domain-containing protein 46) up-regulates Neuroendocrine cell differentiation (phenotype) (indirect).
  Evidence (PMID 30312731; Homo sapiens, pancreatic cancer cell): Most tumors progress to castration-resistant prostate cancer (CRPC) and develop the neuroendocrine (NE) phenotype under androgen deprivation therapy (ADT).Herein, we show that an immunocyte expression protein, ZBTB46, induces inflammatory response gene expression and contributes to NE differentiation of prostate cancer cells. ZBTB46 induces NE marker expressions of prostate cancer.